Candidate Homo sapiens genes, from OCR of the figure and alias matching: PAM, TMEM97, ROCK1, SDC1, FKBP4, SETD2, AFF4, USP34, USP9X, MMP7, LMNB1, SMAD4, DKC1, ZFYVE16, TNRC6B, SMAD3, CDK4, CCND1, CLIP1, RPS27A, APC, FEN1, MYO6, MCM3, YBX1, MAP3K7, SFRP1, RPL21, TRAF7, ZMYM2, SCAF11, KITLG, CITED2
Candidate Mus musculus genes, from OCR of the figure and alias matching: Pam, Tmem97, Rock1, Sdc1, Fkbp4, Setd2, Aff4, Usp34, Usp9x, Mmp7, Lmnb1, Smad4, Dkc1, Zfyve16, Tnrc6b, Smad3, Cdk4, Ccnd1, Clip1, Rps27a, Apc, Fen1, Myo6, Mcm3, Ybx1, Map3k7, Sfrp1, Rpl21, Traf7, Zmym2, Scaf11, Cited2

Caption: Protein–protein interaction networks. Each node in this protein–protein interaction network represents the single protein-coding gene locus, and the colored nodes are the first shell of interactors. Edges represent the protein–protein associations. The green color between the nodes represents the gene neighborhood.
Paper: Treatment of HT29 Human Colorectal Cancer Cell Line with Nanocarrier-Encapsulated Camptothecin Reveals Histone Modifier Genes in the Wnt Signaling Pathway as Important Molecular Cues for Colon Cancer Targeting. Aisha Farhana, et al. Int J Mol Sci. 2021 Nov;22(22):12286. PMC8623831, F4
Pathway figure: Treatment of HT29 Human Colorectal Cancer Cell Line with Nanocarrier-Encapsulated Camptothecin Reveals Histone Modifier Genes in the Wnt Signaling Pathway as Important Molecular Cues for Colon Cancer Targeting
